Pathway: glycine biosynthesis
Organism: Bacillus cereus (strain B4264)

Class: Amino-acid biosynthesis

Sub-pathway: glycine from L-serine
Step 1 of 1: Serine hydroxymethyltransferase, gene glyA (BCB4264_A5438), UniProt B7HFL3, EC 2.1.2.1
  (6R)-5,10-methylene-5,6,7,8-tetrahydrofolate + glycine + H2O = (6S)-5,6,7,8-tetrahydrofolate + L-serine [RHEA:15481]
  Cofactors: pyridoxal 5'-phosphate
  Location: Cytoplasm
  Function: Catalyzes the reversible interconversion of serine and glycine with tetrahydrofolate (THF) serving as the one-carbon carrier. This reaction serves as the major source of one-carbon groups required for the biosynthesis of purines, thymidylate, methionine, and other important biomolecules. Also exhibits THF-independent aldolase activity toward beta-hydroxyamino acids, producing glycine and aldehydes, via a retro-aldol mechanism.
  Evidence for the pathway: by sequence model
